Relations of Homo sapiens NFKB2 in Comparative Toxicogenomics Database, through Pathway Commons
Gene-to-gene relations here were derived automatically, often by joining two papers through a shared chemical. They need not mean that one gene acts on the other.

NFKB2 controls expression of AHR [PMID 30980910]; AHRR [PMID 30980910]; CCND1 [PMID 20420878]; CYP1A1 [PMID 30980910].
NFKB2 has its expression controlled by ESR2 [PMID 20884965]; IFNG [PMID 21878375]; IL1B [PMID 21878375]; TNF [PMID 21878375, 30096344].
NFKB2 has its state changed by ADH1B [PMID 10799556, 15499379]; ADH1C [PMID 10799556, 15138216]; ADH4 [PMID 10799556, 19182438]; ALDH2 [PMID 10799556, 10940605]; CGA [PMID 10799556, 22285649]; CYP2E1 [PMID 10799556, 18845238].
NFKB2 is affected by (1->3)-beta-D-glucan [PMID 17690738]; 17beta-estradiol [PMID 20106945, 31614463]; Arsenic Trioxide [PMID 18349030, 29633893, 31307525, 33634982]; Copper [PMID 30911355]; FR900359 [PMID 37730182]; Glyphosate [PMID 31295307]; N(alpha)-methyl-L-tryptophan [PMID 31054353]; Nicotine [PMID 33469865]; Resveratrol [PMID 12002526, 17690738]; S-(1,2-dichlorovinyl)-L-cysteine [PMID 33725128, 35811015]; SM-164 [PMID 22241084]; Selenium [PMID 21481475]; Silver [PMID 22342292]; Zinc deficiency [PMID 18356318, 22171008]; acetaldehyde [PMID 10799556]; all-trans-retinoic acid [PMID 33167477]; anthracene [PMID 30980910]; antimonite [PMID 32076005]; aripiprazole [PMID 31476115]; aristolochic acid A [PMID 33212167]; asbestos [PMID 22398240]; benzo[a]pyrene [PMID 30157460, 32234424]; bisphenol A [PMID 29275510, 30816183, 32528016, 34947998]; bortezomib [PMID 17626072, 18223231, 25913414]; butanal [PMID 26079696].
NFKB2 is affected by cadmium atom [PMID 21481475]; cadmium selenide [PMID 22342292]; caffeine [PMID 35688186]; cannabidiol [PMID 27932991, 32992648]; casticin [PMID 27862857]; chelator [PMID 30911355]; cisplatin [PMID 26546572, 27392435, 27594783]; copper(II) oxide [PMID 32285662]; crocidolite asbestos [PMID 23634900, 24160326, 25757056]; curcumin [PMID 16173963]; cyclosporin A [PMID 20106945, 23958496, 25562108]; cylindrospermopsin [PMID 24921660]; deoxynivalenol [PMID 17636245, 22846391, 35307453]; dexamethasone [PMID 19022236]; diazinon [PMID 22964155]; dimethyl sulfoxide [PMID 21878375]; dioxygen [PMID 32992648]; ellagic acid [PMID 12002526, 35179410]; ethanol [PMID 10573527]; fluoranthene [PMID 30980910]; folic acid [PMID 24657277]; fullerene [PMID 22342292]; gemcitabine [PMID 17039268]; genistein [PMID 20884965]; gold molecular entity [PMID 30096344, 34973136].
NFKB2 is affected by hydroquinone [PMID 30090394]; ivermectin [PMID 32959892]; lipopolysaccharide [PMID 20423518, 21878375, 22169119, 22241084, 25890327, 26582142 and 2 more]; metformin [PMID 29309887]; methotrexate [PMID 21678067, 24657277]; naphthalene [PMID 30980910]; nickel atom [PMID 24768652, 25583101]; nickel dichloride [PMID 17312168]; niclosamide [PMID 36318118]; o-anisidine [PMID 28089782]; obeticholic acid [PMID 27939613]; omacetaxine mepesuccinate [PMID 31307525]; ozone [PMID 31476115, 32992648, 35430440]; paclitaxel [PMID 29309887]; paracetamol [PMID 29067470, 33387578]; pentanal [PMID 26079696]; phenanthrene [PMID 30980910]; phenethyl caffeate [PMID 20420878]; polycyclic arene [PMID 30980910]; pyrene [PMID 30980910]; quercetin [PMID 21632981]; ruxolitinib [PMID 22941906]; sertraline [PMID 24865413]; silicon dioxide [PMID 23221170, 25351596, 25895662, 34766707]; silver molecular entity [PMID 30096344].
NFKB2 is affected by sodium arsenite [PMID 12760830, 20420878, 29361514]; titanium dioxide [PMID 22342292, 23557971]; tofacitinib [PMID 22941906]; valproic acid [PMID 29501571]; zoledronic acid [PMID 24714768].
NFKB2 is in a complex with BCL3; CXCL8; NFKB1 [PMID 14743216, 15782119]; NFKBIA [PMID 14743216].